Published model iCR744: Cell Envelope Biosynthesis
Organism: an organism that the file does not name
30 reactions and 29 genes.
The model file names no subsystems; reactions are grouped by the subsystem or pathway that their identifiers have in BiGG, VMH, KEGG or MetaCyc, so a group may be only a fragment of its pathway.

reaction | equation | compartment | EC | gene rule | PMID
GLUR: glutamate racemase | glu-D ⇌ glu-L | cytoplasm | 5.1.1.3 | Rfer_2597 | -
AACPS3: acyl-[acyl-carrier-protein] synthetase  (n-C16:0) | ACP + atp + hdca → amp + palmACP + ppi | cytoplasm | 6.2.1.20 | - | -
ETHAAL: ethanolamine ammonia-lyase | etha → acald + nh4 | cytoplasm | 4.3.1.7 | Rfer_0586 and Rfer_0587 | -
G1PACT: glucosamine-1-phosphate N-acetyltransferase | accoa + gam1p → acgam1p + coa + h | cytoplasm | 2.3.1.157, 2.3.1.4 | Rfer_1083 | -
UAGDP: UDP-N-acetylglucosamine diphosphorylase | acgam1p + h + utp → ppi + uacgam | cytoplasm | 2.7.7.23 | Rfer_1083 | -
UAGPT3: UDP-N-acetylglucosamine-N-acetylmuramyl-(pentapeptide)pyrophosphoryl-undecaprenol N-acetylglucosamine transferase | uacgam + uagmda → h + uaagmda + udp | cytoplasm | 2.4.1.227 | Rfer_3425 | -
UAG2E: UDP-N-acetylglucosamine 2-epimerase | uacgam ⇌ uacmam | cytoplasm | 5.1.3.14 | Rfer_0663 | -
UACMAMO: UDP-N-acetyl-D-mannosamine oxidoreductase | h2o + 2 nad + uacmam → 3 h + 2 nadh + uacmamu | cytoplasm | 1.1.1.336 | Rfer_0667 | -
UAGCVT: UDP-N-acetylglucosamine 1-carboxyvinyltransferase | pep + uacgam → pi + uaccg | cytoplasm | 2.5.1.7 | Rfer_2944 | -
UAPGR: UDP-N-acetylenolpyruvoylglucosamine reductase | h + nadph + uaccg → nadp + uamr | cytoplasm | 1.3.1.98 | Rfer_2691 | -
UAMAS: UDP-N-acetylmuramoyl-L-alanine synthetase | ala-L + atp + uamr → adp + h + pi + uama | cytoplasm | 6.3.2.8 | Rfer_3424 | -
UAMAGS: UDP-N-acetylmuramoyl-L-alanyl-D-glutamate synthetase | atp + glu-D + uama → adp + h + pi + uamag | cytoplasm | 6.3.2.9 | Rfer_3427 | -
UAAGDS: UDP-N-acetylmuramoyl-L-alanyl-D-glutamyl-meso-2,6-diaminopimelate synthetase | 26dap-M + atp + uamag → adp + h + pi + ugmd | cytoplasm | 6.3.2.13 | Rfer_3430 | -
UGMDDS: UDP-N-acetylmuramoyl-L-alanyl-D-glutamyl-meso-2,6-diaminopimeloyl-D-alanyl-D-alanine synthetase | alaala + atp + ugmd → adp + h + pi + ugmda | cytoplasm | 6.3.2.10 | Rfer_3429 | -
PAPPT3: phospho-N-acetylmuramoyl-pentapeptide-transferase (meso-2,6-diaminopimelate) | udcpp + ugmda → uagmda + ump | cytoplasm | 2.7.8.13 | Rfer_3428 | -
G1PTMT: glucose-1-phosphate thymidylyltransferase | dttp + g1p + h → dtdpglc + ppi | cytoplasm | - | Rfer_2677 | -
TDPGDH: dTDPglucose 4,6-dehydratase | dtdpglc → dtdpddg + h2o | cytoplasm | 4.2.1.46 | Rfer_0715 or Rfer_0656 | -
TDPDRE: dTDP-4-dehydrorhamnose 3,5-epimerase | dtdpddg ⇌ dtdpddm | cytoplasm | 5.1.3.13 | Rfer_2678 | -
TDPDRR: dTDP-4-dehydrorhamnose reductase | dtdp6dm + nadp ⇌ dtdpddm + h + nadph | cytoplasm | 1.1.1.133 | Rfer_0714 | -
GDMANE: GDP-4-dehydro-6-deoxy-D-mannose epimerase | gdpddm ⇌ gdpofuc | cytoplasm | 5 | Rfer_1235 | -
GOFUCR: GDP-4-oxo-L-fucose reductase | gdpofuc + h + nadph → gdpfuc + nadp | cytoplasm | 1.1.1.271 | Rfer_1235 | -
GF6PTA: glutamine-fructose-6-phosphate transaminase | f6p + gln-L → gam6p + glu-L | cytoplasm | 2.6.1.16 | Rfer_1074 | -
PGAMT: phosphoglucosamine mutase | gam1p ⇌ gam6p | cytoplasm | 5.4.2.10 | Rfer_2013 | -
MAN1PT2: mannose-1-phosphate guanylyltransferase (GDP) | gdp + h + man1p → gdpman + pi | cytoplasm | 2.7.7.22 | Rfer_0711 | -
MI1PP: myo-inositol 1-phosphatase | h2o + mi1p-D → inost + pi | cytoplasm | 3.1.3.25 | Rfer_2892 | -
PEPT_EC: ethanolamine phosphotransferase | cmp + h + 0.02 pe_EC ⇌ 0.02 12dgr_EC + cdpea | cytoplasm | 2.7.8.1 | - | -
DAGK_EC: Diacylglycerol kinase | 0.02 12dgr_EC + atp → adp + h + 0.02 pa_EC | cytoplasm | - | - | -
LPSSYN_EC: Lipopolysaccharide synthesis (Ecoli) | 3 adphep-L,D + 2 cdpea + 3 ckdo + lipa + 2 udpg → 3 adp + 2 cdp + 3 cmp + 10 h + lps_EC + 2 udp | cytoplasm | - | Rfer_2085 or Rfer_2998 or Rfer_0508 | -
UDCPDP: undecaprenyl-diphosphatase | h2o + udcpdp → h + pi + udcpp | cytoplasm | - | Rfer_1829 | -
UDPGD: UDPglucose 6-dehydrogenase | h2o + 2 nad + udpg ⇌ 3 h + 2 nadh + udpglcur | cytoplasm | 1.1.1.22 | Rfer_0673 | -